Source: MetaCyc pathway diagram

Processes:
1. ethanol + hydrogen peroxide => acetaldehyde + 2 H2O
   catalysed by: catalase
2. NAD+ + acetaldehyde + H2O => 2 H+ + acetate + NADH
   catalysed by: ALDHI; benzaldehyde dehydrogenase; Adh; Ald; fatty aldehyde dehydrogenase [peroxisomal membrane]
3. coenzyme A + acetate + ATP => AMP + diphosphate + acetyl-CoA
   catalysed by: acetyl CoA synthetase 1; ACS (inhibited by propanoate, acetoacetate); AcsA (needs or is activated by 3-hydroxypropanoate); acetyl CoA synthetase 2; Acs

Pathway name: ethanol degradation IV

Identifier: PWY66-162
